MNXR167028: chloramphenicol:proton antiport

Reaction: PMF [side 1] + chloramphenicol [side 2] = PMF [side 2] + chloramphenicol [side 1]
Mass and charge balanced. Transport between compartments.
Compounds:
- PMF (MNXM01; mnx:PMF), H, charge 1, SMILES [H+]
- chloramphenicol (MNXM736341; chebi:17698), C11H12Cl2N2O5, charge 0, SMILES O=C(N[C@H](CO)[C@H](O)C1=CC=C([N+](=O)[O-])C=C1)C(Cl)Cl

The same reaction in each source database:
- MetaCyc TRANS-RXN-341 (chloramphenicol:proton antiport): chloramphenicol [inside] + H+ [outside] <=> chloramphenicol [outside] + H+ [inside]
- Rhea 35059: chloramphenicol(in) + H(+)(out) = chloramphenicol(out) + H(+)(in)
- ModelSEED rxn30460 (chloramphenicol efflux transporter; CAMt; chloramphenicol:proton antiport): H+ [outside] + Chloramphenicol [inside] = H+ [inside] + Chloramphenicol [outside]
